A biochemical reaction

[Equation]
L-Kynurenine + Oxygen + NADPH + H+ <=> 3-Hydroxy-L-kynurenine + NADP+ + H2O

[Compounds]
H2O (C00001, H2O)
NADPH (C00005, C21H30N7O17P3)
NADP+ (C00006, C21H29N7O17P3)
Oxygen (C00007, O2)
H+ (C00080, H)
L-Kynurenine (C00328, C10H12N2O3)
3-Hydroxy-L-kynurenine (C03227, C10H12N2O4)

[Substrate-product pairs]
NADPH / NADP+ (RC00001)
L-Kynurenine / 3-Hydroxy-L-kynurenine (RC00046)

[Pathways]
Tryptophan metabolism (map00380)
Metabolic pathways (map01100)
Biosynthesis of cofactors (map01240)

[Modules]
Tryptophan metabolism, tryptophan => kynurenine => 2-aminomuconate (M00038)
NAD biosynthesis, tryptophan => quinolinate => NAD (M00912)

Name of this reaction: L-kynurenine,NADPH:oxygen oxidoreductase (3-hydroxylating)
KEGG reaction R01960

[Enzymes]
1.99.1.6 Deleted entry (EC 1.14.13.9)

[Orthologs]
kynurenine 3-monooxygenase (KMO, BNA4, K00486): human KMO; budding yeast BNA4

[Cross-references]
RHEA: 20548
